Pathway figure: Characterization of the Human Pancreatic Islet Proteome by Two-Dimensional LC/MS/MS
Paper: Characterization of the Human Pancreatic Islet Proteome by Two-Dimensional LC/MS/MS. Thomas O. Metz, et al. J Proteome Res. ;5(12):3345-3354. PMC2975945, F4
Text mining of the figure suggests these Homo sapiens genes: LTA, LTBR, CD40, TIRAP, LCK, TAB1, RELB, NFIB, REL

Caption: Those proteins identified in this work by two ore more peptides are shaded in grey.
